Menaquinone biosynthesis in Rhodopirellula baltica (strain DSM 10527 / NCIMB 13988 / SH1)

Class: Quinol/quinone metabolism

Sub-pathway: menaquinol from 1,4-dihydroxy-2-naphthoate
Step 2 of 2: Demethylmenaquinone methyltransferase, gene menG (RB2752), UniProt P59912, EC 2.1.1.163
  a 2-demethylmenaquinol + S-adenosyl-L-methionine = a menaquinol + S-adenosyl-L-homocysteine + H(+) [RHEA:42640]
  Function: Methyltransferase required for the conversion of demethylmenaquinol (DMKH2) to menaquinol (MKH2).
  Evidence for the pathway: by sequence model
